Ubiquitin mediated proteolysis
KEGG reference pathway map04120
Class: Genetic Information Processing > Folding, sorting and degradation

Protein ubiquitination plays an important role in eukaryotic cellular processes. It mainly functions as a signal for 26S proteasome dependent protein degradation. The addition of ubiquitin to proteins being degraded is performed by a reaction cascade consisting of three enzymes, named E1 (ubiquitin activating enzyme), E2 (ubiquitin conjugating enzyme), and E3 (ubiquitin ligase). Each E3 has specificity to its substrate, or proteins to be targeted by ubiquitination. Many E3s are discovered in eukaryotes and they are classified into four types: HECT type, U-box type, single RING-finger type, and multi-subunit RING-finger type. Multi-subunit RING-finger E3s are exemplified by cullin-Rbx E3s and APC/C. They consist of a RING-finger-containing subunit (RBX1 or RBX2) that functions to bind E2s, a scaffold-like cullin molecule, adaptor proteins, and a target recognizing subunit that binds substrates.

Orthologs on the map:
* ubiquitin-conjugating enzyme E2 R (UBE2R, UBC3, K02207) [EC 2.3.2.23]: human UBE2R2, CDC34; budding yeast CDC34
* ubiquitin-large subunit ribosomal protein L40e (RP-L40e, RPL40, K02927): human UBA52; budding yeast RPL40A, RPL40B
* ubiquitin-small subunit ribosomal protein S27Ae (RP-S27Ae, RPS27A, K02977): human RPS27A; budding yeast RPS31
* S-phase kinase-associated protein 1 (SKP1, CBF3D, K03094): human SKP1; budding yeast SKP1
* TNF receptor-associated factor 6 (TRAF6, K03175) [EC 2.3.2.27]: human TRAF6
* ubiquitin-activating enzyme E1 (UBE1, UBA1, K03178) [EC 6.2.1.45]: human UBA1; budding yeast UBA1
* cullin 1 (CUL1, CDC53, K03347): human CUL1; budding yeast CDC53
* anaphase-promoting complex subunit 1 (APC1, ANAPC1, K03348): human ANAPC1; budding yeast APC1
* anaphase-promoting complex subunit 2 (APC2, ANAPC2, K03349): human ANAPC2; budding yeast APC2
* anaphase-promoting complex subunit 3 (APC3, CDC27, K03350): human CDC27; budding yeast CDC27
* anaphase-promoting complex subunit 4 (APC4, ANAPC4, K03351): human ANAPC4; budding yeast APC4
* anaphase-promoting complex subunit 5 (APC5, ANAPC5, K03352): human ANAPC5; budding yeast APC5
* anaphase-promoting complex subunit 6 (APC6, CDC16, K03353): human CDC16; budding yeast CDC16
* anaphase-promoting complex subunit 7 (APC7, ANAPC7, K03354): human ANAPC7
* anaphase-promoting complex subunit 8 (APC8, CDC23, K03355): human CDC23; budding yeast CDC23
* anaphase-promoting complex subunit 9 (APC9, K03356): budding yeast APC9
* anaphase-promoting complex subunit 10 (APC10, ANAPC10, K03357): human ANAPC10; budding yeast DOC1
* anaphase-promoting complex subunit 11 (APC11, ANAPC11, K03358): human ANAPC11; budding yeast APC11
* anaphase-promoting complex subunit 12 (APC12, CDC26, K03359): human CDC26; budding yeast CDC26
* F-box and leucine-rich repeat protein GRR1 (GRR1, K03360): budding yeast GRR1
* F-box and WD-40 domain protein CDC4 (CDC4, K03361): budding yeast CDC4
* F-box and WD-40 domain protein 1/11 (FBXW1_11, BTRC, K03362): human FBXW11, BTRC
* cell division cycle 20, cofactor of APC complex (CDC20, K03363): human CDC20; budding yeast CDC20
* cell division cycle 20-like protein 1, cofactor of APC complex (CDH1, FZR1, K03364): human FZR1; budding yeast CDH1
* E3 ubiquitin-protein ligase RBX1 (RBX1, ROC1, K03868) [EC 2.3.2.32]: human RBX1; budding yeast HRT1
* cullin 3 (CUL3, K03869): human CUL3; budding yeast CUL3
* cullin 2 (CUL2, K03870): human CUL2
* von Hippel-Lindau disease tumor supressor (VHL, K03871): human VHL
* elongin-C (ELOC, TCEB1, K03872): human ELOC; budding yeast ELC1
* elongin-B (ELOB, TCEB2, K03873): human ELOB
* F-box and leucine-rich repeat protein 1 (S-phase kinase-associated protein 2) (SKP2, FBXL1, K03875): human SKP2
* BTB domain ubiquitin protein ligase cofactor (MEL26, K03876)
* mitogen-activated protein kinase kinase kinase 1 (MAP3K1, MEKK1, K04416) [EC 2.7.11.25]: human MAP3K1
* E3 ubiquitin-protein ligase SIAH1 (SIAH1, K04506) [EC 2.3.2.27]: human SIAH1
* ubiquitin-conjugating enzyme E2 L3 (UBE2L3, UBCH7, K04552) [EC 2.3.2.23]: human UBE2L3
* ubiquitin/ISG15-conjugating enzyme E2 L6 (UBE2L6, UBCH8, K04553) [EC 2.3.2.23]: human UBE2L6
* ubiquitin-conjugating enzyme E2 J2 (UBE2J2, NCUBE2, K04554) [EC 2.3.2.23]: human UBE2J2; budding yeast UBC6
* ubiquitin-conjugating enzyme E2 G2 (UBE2G2, UBC7, K04555) [EC 2.3.2.23]: human UBE2G2; budding yeast UBC7
* parkin (PARK2, K04556) [EC 2.3.2.31]: human PRKN
* ubiquitin-conjugating enzyme (huntingtin interacting protein 2) (UBE2K, HIP2, K04649) [EC 2.3.2.23]: human UBE2K; budding yeast UBC1
* E3 ubiquitin ligase SMURF1/2 (SMURF, K04678) [EC 2.3.2.26]: human SMURF1, SMURF2
* suppressor of cytokine signaling 1 (SOCS1, JAB, K04694): human SOCS1
* suppressor of cytokine signaling 3 (SOCS3, CIS3, K04696): human SOCS3
* E3 SUMO-protein ligase PIAS1 (PIAS1, K04706) [EC 2.3.2.-]: human PIAS1; budding yeast SIZ1
* E3 ubiquitin-protein ligase CBL (CBL, K04707) [EC 2.3.2.27]: human CBLC, CBL, CBLB
* E3 ubiquitin-protein ligase XIAP (XIAP, BIRC4, K04725) [EC 2.3.2.27]: human XIAP
* NEDD4-like E3 ubiquitin-protein ligase WWP2 (WWP2, AIP2, K05630) [EC 2.3.2.26]: human WWP2
* E3 ubiquitin-protein ligase Itchy (ITCH, AIP4, K05632) [EC 2.3.2.26]: human ITCH
* NEDD4-like E3 ubiquitin-protein ligase WWP1 (WWP1, AIP5, K05633) [EC 2.3.2.26]: human WWP1
* E3 ubiquitin-protein ligase Mdm2 (MDM2, K06643) [EC 2.3.2.27]: human MDM2
* ubiquitin-conjugating enzyme E2 C (UBE2C, UBC11, K06688) [EC 2.3.2.23]: human UBE2C; budding yeast UBC11
* ubiquitin-conjugating enzyme E2 D (UBE2D, UBC4, K06689) [EC 2.3.2.23]: human UBE2E3, UBE2D4, UBE2D1, UBE2D2, UBE2D3, UBE2E1, UBE2E2; budding yeast UBC4, UBC5
* Rho-related BTB domain-containing protein 1/2 (RHOBTB1_2, K07868): human RHOBTB2, RHOBTB1
* midline 1 (TRIM18, MID1, K08285) [EC 2.3.2.27]: human MID1
* ubiquitin B/C (UBB_C, K08770): human UBB, UBC; budding yeast UBI4
* STIP1 homology and U-box containing protein 1 (STUB1, CHIP, K09561) [EC 2.3.2.27]: human STUB1
* E3 SUMO-protein ligase PML (PML, TRIM19, K10054) [EC 2.3.2.-]: human PML
* F-box protein 2 (FBXO2, NFB42, K10099): human FBXO2
* DNA damage-binding protein 2 (DDB2, K10140): human DDB2
* E3 ubiquitin-protein ligase RFWD2 (RFWD2, COP1, K10143) [EC 2.3.2.27]: human COP1
* RING finger and CHY zinc finger domain-containing protein 1 (RCHY1, PIRH2, K10144) [EC 2.3.2.27]: human RCHY1
* F-box and WD-40 domain protein MET30 (MET30, K10259): budding yeast MET30
* F-box and WD-40 domain protein 7 (FBXW7, SEL10, K10260): human FBXW7
* F-box and WD-40 domain protein 8 (FBXW8, K10264): human FBXW8
* F-box protein 4 (FBXO4, K10291): human FBXO4
* kelch-like protein 9/13 (KLHL9_13, K10447): human KLHL9, KLHL13
* kelch-like protein 19 (KLHL19, KEAP1, K10456): human KEAP1
* DNA excision repair protein ERCC-8 (ERCC8, CKN1, K10570): human ERCC8; budding yeast RAD28
* de-etiolated-1 (DET1, K10571): human DET1
* ubiquitin-conjugating enzyme E2 A (UBE2A, UBC2, K10573) [EC 2.3.2.23]: human UBE2A; budding yeast RAD6
* ubiquitin-conjugating enzyme E2 B (UBE2B, RAD6B, K10574) [EC 2.3.2.23]: human UBE2B
* ubiquitin-conjugating enzyme E2 G1 (UBE2G1, UBC7, K10575) [EC 2.3.2.23]: human UBE2G1
* ubiquitin-conjugating enzyme E2 H (UBE2H, UBC8, K10576) [EC 2.3.2.23]: human UBE2H; budding yeast UBC8
* ubiquitin-conjugating enzyme E2 I (UBE2I, UBC9, K10577): human UBE2I; budding yeast UBC9
* ubiquitin-conjugating enzyme E2 J1 (UBE2J1, NCUBE1, K10578) [EC 2.3.2.23]: human UBE2J1
* ubiquitin-conjugating enzyme E2 M (UBE2M, UBC12, K10579) [EC 2.3.2.34]: human UBE2M; budding yeast UBC12
* ubiquitin-conjugating enzyme E2 N (UBE2N, BLU, K10580) [EC 2.3.2.23]: human UBE2NL, UBE2N; budding yeast UBC13
* ubiquitin-conjugating enzyme E2 O (UBE2O, K10581) [EC 2.3.2.24]: human UBE2O
* ubiquitin-conjugating enzyme E2 Q (UBE2Q, K10582) [EC 2.3.2.23]: human UBE2QL1, UBE2Q1, UBE2Q2
* ubiquitin-conjugating enzyme E2 S (UBE2S, K10583) [EC 2.3.2.23]: human UBE2S
* ubiquitin-conjugating enzyme E2 U (UBE2U, K10584) [EC 2.3.2.23]: human UBE2U
* ubiquitin-conjugating enzyme E2 Z (UBE2Z, K10585) [EC 2.3.2.23]: human UBE2Z
* baculoviral IAP repeat-containing protein 6 (apollon) (BIRC6, BRUCE, K10586) [EC 2.3.2.23]: human BIRC6
* ubiquitin-protein ligase E3 A (UBE3A, K10587) [EC 2.3.2.26]: human UBE3A
* ubiquitin-protein ligase E3 B (UBE3B, K10588) [EC 2.3.2.26]: human UBE3B
* ubiquitin-protein ligase E3 C (UBE3C, K10589) [EC 2.3.2.26]: human UBE3C; budding yeast HUL5
* E3 ubiquitin-protein ligase TRIP12 (TRIP12, K10590) [EC 2.3.2.26]: human TRIP12; budding yeast UFD4
* E3 ubiquitin-protein ligase NEDD4 (NEDD4, RSP5, K10591) [EC 2.3.2.26]: human NEDD4; budding yeast RSP5
* E3 ubiquitin-protein ligase HUWE1 (HUWE1, MULE, K10592) [EC 2.3.2.26]: human HUWE1; budding yeast TOM1
* E3 ubiquitin-protein ligase EDD1 (EDD1, UBR5, K10593) [EC 2.3.2.26]: human UBR5
* E3 ubiquitin-protein ligase HERC1 (HERC1, K10594) [EC 2.3.2.26]: human HERC1
* E3 ubiquitin-protein ligase HERC2 (HERC2, K10595) [EC 2.3.2.26]: human HERC2
* ubiquitin conjugation factor E4 A (UBE4A, K10596) [EC 2.3.2.27]: human UBE4A
* ubiquitin conjugation factor E4 B (UBE4B, UFD2, K10597) [EC 2.3.2.27]: human UBE4B; budding yeast UFD2
* peptidyl-prolyl cis-trans isomerase-like 2 (PPIL2, CYC4, K10598) [EC 5.2.1.8]: human PPIL2
* pre-mRNA-processing factor 19 (PRPF19, PRP19, K10599) [EC 2.3.2.27]: human PRPF19; budding yeast PRP19
* U-box domain-containing protein 5 (UBOX5, UIP5, K10600) [EC 2.3.2.27]: human UBOX5
* E3 ubiquitin-protein ligase synoviolin (SYVN1, HRD1, K10601) [EC 2.3.2.27]: human SYVN1; budding yeast HRD1
* E3 ubiquitin-protein ligase NHLRC1 (NHLRC1, K10602) [EC 2.3.2.27]: human NHLRC1
* autoimmune regulator (AIRE, K10603): human AIRE
* E3 ubiquitin-protein ligase MGRN1 (MGRN1, K10604) [EC 2.3.2.27]: human MGRN1
* breast cancer type 1 susceptibility protein (BRCA1, K10605) [EC 2.3.2.27]: human BRCA1
* E3 ubiquitin-protein ligase FANCL (FANCL, PHF9, K10606) [EC 2.3.2.27]: human FANCL
* tripartite motif-containing protein 32 (TRIM32, HT2A, K10607) [EC 2.3.2.27]: human TRIM32
* tripartite motif-containing protein 37 (TRIM37, MUL, K10608) [EC 2.3.2.27]: human TRIM37
* cullin 4 (CUL4, K10609): human CUL4B, CUL4A
* DNA damage-binding protein 1 (DDB1, K10610): human DDB1
* RING-box protein 2 (RBX2, ROC2, K10611): human RNF7
* cullin 5 (CUL5, K10612): human CUL5
* cullin 7 (CUL7, K10613): human CUL7
* E3 ubiquitin-protein ligase HERC3 (HERC3, K10614) [EC 2.3.2.26]: human HERC3
* E3 ubiquitin-protein ligase HERC4 (HERC4, K10615) [EC 2.3.2.26]: human HERC4
* ubiquitin-like 1-activating enzyme E1 A (UBLE1A, SAE1, K10684) [EC 6.2.1.45]: human SAE1; budding yeast AOS1
* ubiquitin-like 1-activating enzyme E1 B (UBLE1B, SAE2, K10685) [EC 6.2.1.45]: human UBA2; budding yeast UBA2
* NEDD8-activating enzyme E1 (UBA3, UBE1C, K10686) [EC 6.2.1.64]: human UBA3; budding yeast UBA3
* ubiquitin-conjugating enzyme E2 F (UBE2F, K10687) [EC 2.3.2.34]: human UBE2F
* ubiquitin-conjugating enzyme E2 W (UBE2W, UBC16, K10688) [EC 2.3.2.23, 2.3.2.25]: human UBE2W
* ubiquitin-activating enzyme E1-like (UBE1L, UBA7, K10698) [EC 6.2.1.45]: human UBA7
* ubiquitin-activating enzyme E1-like protein 2 (UBE1L2, UBA6, K10699) [EC 6.2.1.45]: human UBA6
* anaphase-promoting complex subunit SWM1 (SWM1, APC13, K12416): budding yeast SWM1
* anaphase-promoting complex subunit 13 (APC13, ANAPC13, K12456): human ANAPC13
* E3 ubiquitin-protein ligase NEDD4-like (NEDD4L, K13305) [EC 2.3.2.26]: human NEDD4L
* baculoviral IAP repeat-containing protein 2/3 (BIRC2_3, K16060): human BIRC2, BIRC3
* baculoviral IAP repeat-containing protein 7/8 (BIRC7_8, K16061): human BIRC8, BIRC7
* E3 SUMO-protein ligase PIAS2 (PIAS2, K16063) [EC 2.3.2.-]: human PIAS2
* E3 SUMO-protein ligase PIAS3 (PIAS3, K16064) [EC 2.3.2.-]: human 101060431, PIAS3
* E3 SUMO-protein ligase PIAS4 (PIAS4, K16065) [EC 2.3.2.27]: human PIAS4
* ubiquitin-conjugating enzyme E2 E (UBE2E, K20217) [EC 2.3.2.23]: human UBE2E3, UBE2E1, UBE2E2
* E3 ubiquitin-protein ligase CBL-B (CBLB, K22517) [EC 2.3.2.27]: human CBLB
* E3 ubiquitin-protein ligase CBL-C (CBLC, K22518) [EC 2.3.2.27]: human CBLC
* anaphase-promoting complex subunit 15 (APC15, ANAPC15, K25228): human ANAPC15
* anaphase-promoting complex subunit 16 (APC16, ANAPC16, K25229): human ANAPC16

Related pathways:
* Proteasome (map03050)

Cross-references:
* GO: 0016567

References:
* Kamura T. [Cullin-based E3 family] Tanpakushitsu Kakusan Koso 51:1167-72 (2006)
* Matsuda N. [Overview: hereditary disorders caused by dysfunction of ubiquitylation] Tanpakushitsu Kakusan Koso 51:1402-7 (2006)
* Tokunaga F. [E2 ubiquitin-conjugating enzymes: structures and functions] Tanpakushitsu Kakusan Koso 51:1150-6 (2006)
* Nalepa G et al. Drug discovery in the ubiquitin-proteasome system. Nat Rev Drug Discov 5:596-613 (2006) doi:10.1038/nrd2056
* Hsu YJ and Goodman SR. Spectrin and ubiquitination: a review. Cell Mol Biol (Noisy-le-grand) Suppl 51:OL801-7 (2005)
* Hatakeyama S and Nakayama KI. Ubiquitylation as a quality control system for intracellular proteins. J Biochem 134:1-8 (2003) doi:10.1093/jb/mvg106
* Lee J and Zhou P. DCAFs, the missing link of the CUL4-DDB1 ubiquitin ligase. Mol Cell 26:775-80 (2007) doi:10.1016/j.molcel.2007.06.001
* PubMed ids linked to this entry: 12944364, 16405856, 16816840, 16922367, 16922370, 16922408, 17588513
